Curated chemical-gene interactions, Comparative Toxicogenomics Database
Organism: Mus musculus

The compound results in decreased expression of protein:
- Bcl2l1, Ccnd1, Cdk2, Cdk4, Mapk1, Mapk3 (PMID 24120472)

The compound results in increased expression of mRNA:
- Crhr1, Pgr, Rln1 (PMID 24120472)

The compound binds to protein:
- Esr1 (PMID 19913605)

The compound results in decreased secretion of protein:
- Ifng (PMID 14636701)

Interactions in context:
- [the compound co-treated with INS1 protein co-treated with 1-Methyl-3-isobutylxanthine co-treated with Dexamethasone] results in decreased expression of TRPC6 protein (PMID 33689779)
- [the compound co-treated with INS1 protein co-treated with 1-Methyl-3-isobutylxanthine co-treated with Dexamethasone] results in decreased expression of TRPV1 protein (PMID 33689779)

Effects on cell and tissue processes:
- the compound inhibits the reaction [Capsaicin results in increased calcium ion import], in 3T3-L1 Cells, Intracellular Space (PMID 33689779)
- the compound affects cellular calcium ion homeostasis, in 3T3-L1 Cells, Adipocytes, Intracellular Space (PMID 33689779)

Compound: Zeranol (MeSH D015029)
